MNXR114661: reaction in the MetaNetX namespace

Reaction: 3,4-Dihydro-7-hydroxy-2-methylene-3-oxo-2H-1,4-benzoxazine-5-carboxylate (MNXM164195) = 3,4-dihydro-7-methoxy-2-methylene-3-oxo-2H-1,4-benzoxazine-5-carboxylic acid (MNXM36042)
Not balanced or not checked.
Compounds:
- 3,4-Dihydro-7-hydroxy-2-methylene-3-oxo-2H-1,4-benzoxazine-5-carboxylate (MNXM164195; chebi:189753), C10H7NO5, charge 0, SMILES C=C1OC2=C(NC1=O)C(C(=O)O)=CC(O)=C2
- 3,4-dihydro-7-methoxy-2-methylene-3-oxo-2H-1,4-benzoxazine-5-carboxylic acid (MNXM36042; chebi:1374), C11H9NO5, charge 0, SMILES C=C1OC2=CC(OC)=CC(C(=O)O)=C2NC1=O
EC numbers: 2.1.1.-

The same reaction in each source database:
- KEGG R11364: 3,4-Dihydro-7-hydroxy-2-methylene-3-oxo-2H-1,4-benzoxazine-5-carboxylate <=> 3,4-Dihydro-7-methoxy-2-methylene-3-oxo-2H-1,4-benzoxazine-5-carboxylic acid
